Curated lipid reactions of one Rattus norvegicus enzyme (SwissLipids):

1. L-seryl-[protein] + octanoyl-CoA => CoA + O-octanoyl-L-seryl-[protein] (RHEA:59965)

Together, these records describe Mboat4 {ECO:0000312|EMBL:ACB05875.1} (Membrane-bound ghrelin O-acyltransferase MBOAT4, B1Q005), Rattus norvegicus.